dTDP-sibirosamine biosynthesis

Organisms with evidence: Escherichia coli str. K-12 substr. MG1655, Saccharopolyspora spinosa, Haloferax volcanii, Streptomyces antibioticus, Saccharopolyspora erythraea NRRL 2338, Escherichia coli, Streptomyces sp. KCTC 0041BP, Aneurinibacillus thermoaerophilus, Streptomyces venezuelae, Actinoalloteichus caeruleus, Streptomyces argillaceus, Streptomyces ravidus, Streptomyces fradiae, Streptomyces peucetius subsp. caesius, Sulfurisphaera tokodaii, Micromonospora megalomicea, Streptomyces venezuelae ATCC 10712, Arabidopsis thaliana
Source: MetaCyc
The source copy stores no step order; order and directions below are inferred from shared metabolites.

Identifier: PWY-8380
Pathway class: dTDP-sugar Biosynthesis
Expected taxonomic range: Actinobacteria

Steps:
1. dTTP + α-D-glucopyranose 1-phosphate + H+ => dTDP-α-D-glucose + diphosphate (EC 2.7.7.24; DTDPGLUCOSEPP-RXN)
   enzyme: dTDP-glucose pyrophosphorylase [Escherichia coli], encoded by rffH (b3789); located in cytosol
   enzyme: glucose-1-phosphate thymidylyltransferase [Saccharopolyspora spinosa], encoded by gtt (Q93EK1)
   enzyme: glucose-1-phosphate thymidylyltransferase [Haloferax volcanii], encoded by agl11 (HVO_2057)
   enzyme: glucose-1-phosphate thymidylyltransferase [Streptomyces antibioticus], encoded by oleS (Q9RR29)
   enzyme: glucose-1-phosphate thymidylyltransferase [Saccharopolyspora erythraea], encoded by rfbA (A4FPS2)
   enzyme: glucose-1-phosphate thymidylyltransferase [Escherichia coli], encoded by rmlA (Q6E7F3)
   enzyme: glucose-1-phosphate thymidylyltransferase [Streptomyces sp. KCTC 0041BP], encoded by gerD (Q331R2)
   enzyme: glucose-1-phosphate thymidylyltransferase [Aneurinibacillus thermoaerophilus], encoded by rmlA (Q6T1W3)
   enzyme: glucose-1-phosphate thymidylyltransferase [Streptomyces venezuelae], encoded by desIII (Q9ZGH2), jadQ
   enzyme: glucose-1-phosphate thymidylyltransferase [Actinoalloteichus caeruleus], encoded by novV (Q9L9E6)
   enzyme: dTDP-glucose pyrophosphorylase [Escherichia coli], encoded by rfbA (b2039); cofactors: Mg2+; inhibited by UDP-D-glucose (competitive), diphosphate, dTDP-β-L-rhamnose, dTDP-α-D-glucose; located in cytosol
   enzyme: glucose-1-phosphate thymidylyltransferase, gene not recorded
   enzyme: glucose-1-phosphate thymidylyltransferase [Streptomyces argillaceus], encoded by mtmD (Q194R4)
   enzyme: glucose-1-phosphate thymidylyltransferase [Streptomyces ravidus], encoded by ravd (D1H0J0)
   enzyme: glucose-1-phosphate thymidylyltransferase [Streptomyces fradiae], encoded by tylA1 (Q54143)
   enzyme: glucose-1-phosphate thymidylyltransferase [Streptomyces peucetius subsp. caesius], encoded by dnmL (C6K8M0)
   enzyme: glucose-1-phosphate thymidylyltransferase [Sulfolobus tokodaii], encoded by ST0452 (STK_04520); cofactors: Mg2+
   enzyme: glucose-1-phosphate thymidylyltransferase [Micromonospora megalomicea], encoded by megL
2. dTDP-α-D-glucose => H2O + dTDP-4-dehydro-6-deoxy-α-D-glucopyranose (EC 4.2.1.46; DTDPGLUCDEHYDRAT-RXN)
   enzyme: dTDP-glucose 4,6-dehydratase [Streptomyces sp. KCTC 0041BP], encoded by gerE (Q331R3); cofactors: NAD+
   enzyme: dTDP-glucose 4,6-dehydratase [Escherichia coli], encoded by rmlB (Q6E7F4)
   enzyme: dTDP-glucose 4,6-dehydratase [Aneurinibacillus thermoaerophilus], encoded by rmlB (Q6T1W2)
   enzyme: dTDP-glucose 4,6-dehydratase [Streptomyces venezuelae], encoded by desIV (Q9ZGH3), jadT (Q939Q5)
   enzyme: dTDP-glucose 4,6-dehydratase [Actinoalloteichus caeruleus], encoded by novT (Q9L9E8)
   enzyme: dTDP-glucose 4,6-dehydratase, gene not recorded
   enzyme: dTDP-glucose 4,6-dehydratase [Streptomyces fradiae], encoded by tylA2 (Q54144)
   enzyme: dTDP-glucose 4,6-dehydratase [Escherichia coli], encoded by rfbB (b2041); cofactors: NAD+; inhibited by R'C(R)SH, dTDP-6-deoxy-α-D-glucose (competitive); located in cytosol
   enzyme: dTDP-glucose 4,6-dehydratase [Streptomyces argillaceus], encoded by mtmE (Q194R3)
   enzyme: dTDP-D-glucose 4,6-dehydratase [Streptomyces peucetius subsp. caesius], encoded by dnmM (Q9R5L1); cofactors: NAD+
   enzyme: dTDP-glucose 4,6-dehydratase [Streptomyces ravidus], encoded by ravE (D1H0J1); cofactors: NAD+
   enzyme: dTDP-glucose 4,6-dehydratase [Streptomyces antibioticus], encoded by oleE (Q9RR28)
   enzyme: dTDP-glucose-4,6-dehydratase [Haloferax volcanii], encoded by agl12 (HVO_2059)
   enzyme: dTDP-glucose 4,6-dehydratase [Saccharopolyspora erythraea], encoded by gdh (Q54116); cofactors: NAD+; inhibited by dTTP (competitive), dTDP (competitive)
   enzyme: dTDP-glucose 4,6-dehydratase [Escherichia coli], encoded by rffG (b3788); cofactors: NAD+; located in cytosol
   enzyme: dTDP-glucose 4,6-dehydratase [Saccharopolyspora spinosa], encoded by gdh (Q93EK0); activated by NAD+
   enzyme: dTDP-glucose 4,6-dehydratase [Micromonospora megalomicea], encoded by megM
3. dTDP-4-dehydro-6-deoxy-α-D-glucopyranose => dTDP-4-dehydro-β-L-rhamnose (EC 5.1.3.13; DTDPDEHYDRHAMEPIM-RXN)
   enzyme: dTDP-4-dehydrorhamnose 3,5-epimerase [Escherichia coli], encoded by rfbC (b2038); located in cytosol
   enzyme: dTDP-4-dehydrorhamnose 3,5-epimerase [Streptomyces peucetius subsp. caesius], encoded by dnmU (O33707)
   enzyme: dTDP-4-keto-6-deoxyglucose 3,5-epimerase [Saccharopolyspora spinosa], encoded by epi (Q93EK2)
   enzyme: dTDP-4-dehydro-6-deoxy-glucose-3,5-epimerase [Haloferax volcanii], encoded by agl13 (HVO_2056)
   enzyme: dTDP-α-L-rhamnose synthase [Arabidopsis thaliana], encoded by UER1 (At1g63000)
   enzyme: dTDP-4-dehydro-6-deoxy-α-D-glucose 3,5-epimerase [Actinoalloteichus caeruleus], encoded by novW (Q9L9E5)
4. S-adenosyl-L-methionine + dTDP-4-dehydro-β-L-rhamnose => dTDP-4-dehydro-3-methyl-beta-L-rhamnose + S-adenosyl-L-homocysteine + H+ (EC 2.1.1.-; RXN-23238)
   enzyme: dTDP-4-dehydro-beta-L-rhamnose 3-C-methyltransferase, gene not recorded
5. dTDP-4-dehydro-3-methyl-beta-L-rhamnose + L-glutamate <=> dTDP-4-amino-4-deoxy-3-methyl-beta-L-rhamnose + 2-oxoglutarate (EC 2.6.1.-; RXN-23239)
   enzyme: dTDP-4-dehydro-3-methyl-beta-L-rhamnose aminotransferase, gene not recorded
6. S-adenosyl-L-methionine + dTDP-4-amino-4-deoxy-3-methyl-beta-L-rhamnose => dTDP-sibirosamine + S-adenosyl-L-homocysteine + H+ (EC 2.1.1.-; RXN-23240)
   enzyme: sibirosamine N-methyltransferase, gene not recorded

Genes (37): rffH, gtt, agl11, oleS, rfbA, rmlA, gerD, desIII, novV, mtmD, ravd, tylA1, dnmL, ST0452, megL, jadQ, gerE, rmlB, desIV, novT, tylA2, rfbB, jadT, mtmE, dnmM, ravE, oleE, agl12, gdh, rffG, megM, rfbC, dnmU, epi, agl13, UER1, novW
